Relations of Homo sapiens LAGE3 in Comparative Toxicogenomics Database, through Pathway Commons
Pathway Commons computed the links between genes from records about chemicals. Many just mean that two genes share a chemical or a treatment in the cited papers.

LAGE3 has its expression controlled by NOG [PMID 27188386].
LAGE3 is affected by 2,4,6-tribromophenol [PMID 31675489]; 3,3',5,5'-tetrabromobisphenol A [PMID 31675489]; Delta(9)-tetrahydrocannabinol [PMID 29691375]; Enterolactone [PMID 19167446]; azoxystrobin [PMID 33512557]; benzo[a]pyrene [PMID 27901495]; bisphenol A [PMID 31675489]; cisplatin [PMID 27594783]; coumestrol [PMID 19167446]; cyclosporin A [PMID 25562108]; decabromodiphenyl ether [PMID 31675489]; dorsomorphin [PMID 27188386]; isotretinoin [PMID 20436886]; methotrexate [PMID 17400583]; paracetamol [PMID 29067470]; phenylmercury acetate [PMID 26272509, 27188386]; potassium chromate [PMID 22714537]; sodium arsenite [PMID 34032870]; sunitinib [PMID 31533062]; testosterone [PMID 33359661]; tris(2-butoxyethyl) phosphate [PMID 29024780]; valproic acid [PMID 17963808, 23179753, 25979313].